Reaction: cytidine (MNXM1363925) + CPLX0-7740 (MNXM507155) = CPLX0-8051 (MNXM507176)
Not balanced or not checked.
Compounds:
- cytidine (MNXM1363925; chebi:17562), C9H13N3O5, charge 0, SMILES NC1=NC(=O)N([C@@H]2O[C@H](CO)[C@@H](O)[C@H]2O)C=C1
- CPLX0-7740 (MNXM507155; seedM:cpd29146)
- CPLX0-8051 (MNXM507176; seedM:cpd29167)

The same reaction in each source database:
- ModelSEED: Cytidine + CPLX0-7740 = CPLX0-8051

Names: RXN0-6409.c

Source identifiers: ModelSEED rxn28741
MetaNetX MNXR178479
